Phosgene
Mus musculus, Comparative Toxicogenomics Database, MeSH D010705

Phosgene affects the expression of mRNA:
- Adcy6, Adcy8, Adss2, Akr1b8, Alb, Anxa1, Aplnr, Areg, Arg2, Arrb1, Asns, Atf3, Atp6v1h, Axin2, Bcl10, Bhlhe40, Blvrb, Bmp6, Ca4, Cbr3, Ccn1, Cdkn1a, Cdkn2c, Cebpd, Cers4, Ch25h, Cldn4, crz, Csk, Cstb, Ctps1, Cttn, Cxcr4, Cxcr5, Cyp51, Ddx39a, Dnajc2, Hbegf, Egr1, Egr2, Eif1a, Eif2s2, Eif4g3, Eif5, Elk3, Ell2, Epha2, Ereg, Esd, F3, Fbln5, Fdft1, Fdx1, Fgfr4, Fmo1, Fmo5, Fos, Fzd2, Gadd45g, Galnt3, Gclc, Gclm, Gdf15, Gpx2, Gtf2i, Hdac5, Hip1, Hipk2, Hmgcs1, Hmox1, Homer2, Hoxa5, Hspa1a, Hspa9, Icam2, Idi1, Igfbp7, Il2rg, Irs1, Junb, Jup, Kcna3, Kdr, Kit, Klf5, Krt18, Krt19, Krt8, Ldlr, Lgals3, Litaf, Lrp2, Lyn, Macf1, Maff, Mapt, Mbd1, Mef2c, Mrc2, Msn, Mt1, Mt2, Mthfd2, Myc, Naa15, Ncor2, Nfix, Nisch, Npnt, Npr2, Nr3c1, Nrp, Orc5, Osmr, Pdgfb, Pdk4, Pgd, Plaur, Plod2, Pltp, Prdm1, Prx, Ptger1, Ptgs1, Ptk2, Rdh11, Rgs16, Rin1, Rps6ka2, S100a14, Sars1, Sat1, Sema3b, Serpina3n, Serpine1, Serpine2, Shank3, Sipa1, Slc3a2, Slc7a10, Smarce1, Sod2, Sod3, Sort1, Sox18, Sox4, Sphk1, Spock2, St3gal2, Stab1 (PMID 16300373)
- Stard13, Tbx2, Tek, Thbs1, Tie1, Timp1, Tnfrsf12a, Tpra1, Tspo, Tuba1c, Txnl1, Txnrd1, Wrnip1 (PMID 16300373)

Phosgene results in increased expression of protein:
- Nos2, Ptgs2 (PMID 21818760)

Phosgene results in decreased expression of mRNA:
- Tjp1 (PMID 25870319)
- Vegfa (PMID 15256155)

Phosgene affects the expression of protein:
- Flt1 (PMID 15256155)

Phosgene results in increased expression of mRNA:
- Nos2 (PMID 25870319)

Phosgene results in decreased expression of protein:
- Vegfa (PMID 15256155)

Interactions in context:
- 4-(4-fluorophenyl)-2-(4-hydroxyphenyl)-5-(4-pyridyl)imidazole inhibits the reaction [Phosgene results in increased expression of NOS2 protein] (PMID 21818760)
- ethyl pyruvate inhibits the reaction [Phosgene results in increased expression of NOS2 protein] (PMID 21818760)
- NOS2 affects the susceptibility to Phosgene (PMID 25870319)
- pyrazolanthrone inhibits the reaction [Phosgene results in increased expression of NOS2 protein] (PMID 21818760)
- U 0126 inhibits the reaction [Phosgene results in increased expression of NOS2 protein] (PMID 21818760)
- 4-(4-fluorophenyl)-2-(4-hydroxyphenyl)-5-(4-pyridyl)imidazole inhibits the reaction [Phosgene results in increased expression of PTGS2 protein] (PMID 21818760)
- ethyl pyruvate inhibits the reaction [Phosgene results in increased expression of PTGS2 protein] (PMID 21818760)
- pyrazolanthrone inhibits the reaction [Phosgene results in increased expression of PTGS2 protein] (PMID 21818760)
- U 0126 inhibits the reaction [Phosgene results in increased expression of PTGS2 protein] (PMID 21818760)
- [N-((3-(aminomethyl)phenyl)methyl)ethanimidamide co-treated with Phosgene] results in increased expression of SFTPB mRNA (PMID 25870319)
- N-((3-(aminomethyl)phenyl)methyl)ethanimidamide inhibits the reaction [Phosgene results in decreased expression of TJP1 mRNA] (PMID 25870319)

Effects on cell and tissue processes:
- ethyl pyruvate inhibits the reaction [Phosgene results in increased positive regulation of nitric oxide biosynthetic process], in RAW 264.7 Cells (PMID 21818760)
- Phosgene results in increased positive regulation of nitric oxide biosynthetic process, in RAW 264.7 Cells (PMID 21818760)
- ethyl pyruvate inhibits the reaction [Phosgene results in increased positive regulation of prostaglandin biosynthetic process], in RAW 264.7 Cells (PMID 21818760)
- ethyl pyruvate inhibits the reaction [[Phosgene results in increased positive regulation of prostaglandin biosynthetic process] which results in increased abundance of Dinoprostone], in RAW 264.7 Cells (PMID 21818760)
- Phosgene results in increased positive regulation of prostaglandin biosynthetic process, in RAW 264.7 Cells (PMID 21818760)
- [Phosgene results in increased positive regulation of prostaglandin biosynthetic process] which results in increased abundance of Dinoprostone, in RAW 264.7 Cells (PMID 21818760)
